MNXR137669: L-Lactate dehydrogenase (menaquinone-7)

Reaction: menaquinone-7 + (S)-lactate = pyruvate + menaquinol-7
Not balanced or not checked.
Compounds:
- menaquinone-7 (MNXM12236; chebi:44245), C46H64O2, charge 0, SMILES CC(C)=CCC/C(C)=C/CC/C(C)=C/CC/C(C)=C/CC/C(C)=C/CC/C(C)=C/CC/C(C)=C/CC1=C(C)C(=O)C2=CC=CC=C2C1=O
- (S)-lactate (MNXM1371363; chebi:16651), C3H5O3, charge -1, SMILES C[C@H](O)C(=O)[O-]
- pyruvate (MNXM23; chebi:15361), C3H3O3, charge -1, SMILES CC(=O)C(=O)[O-]
- menaquinol-7 (named as in the source reaction)
EC numbers: 1.1.2.3 (L-lactate dehydrogenase (cytochrome))

The same reaction in each source database:
- ModelSEED rxn13719 (L-Lactate dehydrogenase (menaquinone-7); L-LACD4): L-Lactate + Menaquinone 7 = Pyruvate + mql7
